Drug: Nifurthiazole (USAN/INN)
KEGG drug D05167

Properties:
Formula: C8H6N4O4S
Exact mass: 254.0110
Mol weight: 254.23

Efficacy:
Antibacterial

Class:
Antibacterial
DG01553  5-Nitrofuran antibacterial

Classification:
Drug groups > Antibacterial > DG01553  5-Nitrofuran antibacterial
Antimicrobials > Antibacterials > Bactericidal action > 5-Nitrofurans

Comment:
5-Nitrofuran derivative
Same as: C19240

Cross-references:
CAS: 3570-75-0
PubChem: 47206891
ChEBI: 82328
LigandBox: D05167
NIKKAJI: J2.184I
